FAM131C (family with sequence similarity 131, member C)
Signalling relations curated in SPIKE. Organism: Homo sapiens.

Interacts with: DNAJA3 (Y2H) [PMID 16189514, 17145710]; MAD1L1 (Y2H) [PMID 16189514, 17145710]; EWSR1 (Y2H) [PMID 16189514, 17145710]; GRN (Y2H) [PMID 17145710]; VSNL1 (Y2H) [PMID 17145710]